Curated chemical-gene interactions, Comparative Toxicogenomics Database
Organism: Homo sapiens

Interactions in context:
- [daidzein co-treated with daidzin co-treated with genistin co-treated with Genistein co-treated with the compound co-treated with glycitein] results in decreased expression of ACSL3 mRNA (PMID 27424125)
- [daidzein co-treated with daidzin co-treated with genistin co-treated with Genistein co-treated with the compound co-treated with glycitein] affects the expression of ALDH1A2 mRNA (PMID 27424125)
- [daidzein co-treated with daidzin co-treated with genistin co-treated with Genistein co-treated with the compound co-treated with glycitein] affects the expression of ANPEP mRNA (PMID 27424125)
- [daidzein co-treated with daidzin co-treated with genistin co-treated with Genistein co-treated with the compound co-treated with glycitein] results in increased expression of ATOH8 mRNA (PMID 27424125)
- [daidzein co-treated with daidzin co-treated with genistin co-treated with Genistein co-treated with the compound co-treated with glycitein] results in decreased expression of BCKDK mRNA (PMID 27424125)
- [daidzein co-treated with daidzin co-treated with genistin co-treated with Genistein co-treated with the compound co-treated with glycitein] affects the expression of BPGM mRNA (PMID 27424125)
- [daidzein co-treated with daidzin co-treated with genistin co-treated with Genistein co-treated with the compound co-treated with glycitein] results in increased expression of CABP5 mRNA (PMID 27424125)
- [daidzein co-treated with daidzin co-treated with genistin co-treated with Genistein co-treated with the compound co-treated with glycitein] affects the expression of CACYBP mRNA (PMID 27424125)
- [daidzein co-treated with daidzin co-treated with genistin co-treated with Genistein co-treated with the compound co-treated with glycitein] results in increased expression of CASP8AP2 mRNA (PMID 27424125)
- [daidzein co-treated with daidzin co-treated with genistin co-treated with Genistein co-treated with the compound co-treated with glycitein] results in increased expression of CD200R1 mRNA (PMID 27424125)
- [daidzein co-treated with daidzin co-treated with genistin co-treated with Genistein co-treated with the compound co-treated with glycitein] affects the expression of CFAP251 mRNA (PMID 27424125)
- [daidzein co-treated with daidzin co-treated with genistin co-treated with Genistein co-treated with the compound co-treated with glycitein] results in increased expression of CYBRD1 mRNA (PMID 27424125)
- [daidzein co-treated with daidzin co-treated with genistin co-treated with Genistein co-treated with the compound co-treated with glycitein] results in increased expression of DENND2D mRNA (PMID 27424125)
- [daidzein co-treated with daidzin co-treated with genistin co-treated with Genistein co-treated with the compound co-treated with glycitein] results in decreased expression of DPP9 mRNA (PMID 27424125)
- [daidzein co-treated with daidzin co-treated with genistin co-treated with Genistein co-treated with the compound co-treated with glycitein] results in increased expression of EDRF1 mRNA (PMID 27424125)
- [daidzein co-treated with daidzin co-treated with genistin co-treated with Genistein co-treated with the compound co-treated with glycitein] affects the expression of EFHD1 mRNA (PMID 27424125)
- [daidzein co-treated with daidzin co-treated with genistin co-treated with Genistein co-treated with the compound co-treated with glycitein] results in decreased expression of FAM171A2 mRNA (PMID 27424125)
- [daidzein co-treated with daidzin co-treated with genistin co-treated with Genistein co-treated with the compound co-treated with glycitein] results in increased expression of FAM180A mRNA (PMID 27424125)
- [daidzein co-treated with daidzin co-treated with genistin co-treated with Genistein co-treated with the compound co-treated with glycitein] results in increased expression of FAM210B mRNA (PMID 27424125)
- [daidzein co-treated with daidzin co-treated with genistin co-treated with Genistein co-treated with the compound co-treated with glycitein] affects the expression of FAM241B mRNA (PMID 27424125)
- [daidzein co-treated with daidzin co-treated with genistin co-treated with Genistein co-treated with the compound co-treated with glycitein] results in decreased expression of FGD6 mRNA (PMID 27424125)
- [daidzein co-treated with daidzin co-treated with genistin co-treated with Genistein co-treated with the compound co-treated with glycitein] results in increased expression of FHL2 mRNA (PMID 27424125)
- [daidzein co-treated with daidzin co-treated with genistin co-treated with Genistein co-treated with the compound co-treated with glycitein] results in increased expression of GALNT15 mRNA (PMID 27424125)
- [daidzein co-treated with daidzin co-treated with genistin co-treated with Genistein co-treated with the compound co-treated with glycitein] affects the expression of GNG5 mRNA (PMID 27424125)
- [daidzein co-treated with daidzin co-treated with genistin co-treated with Genistein co-treated with the compound co-treated with glycitein] results in decreased expression of HIPK4 mRNA (PMID 27424125)
- [daidzein co-treated with daidzin co-treated with genistin co-treated with Genistein co-treated with the compound co-treated with glycitein] results in increased expression of HMCN1 mRNA (PMID 27424125)
- [daidzein co-treated with daidzin co-treated with genistin co-treated with Genistein co-treated with the compound co-treated with glycitein] results in increased expression of IL6R mRNA (PMID 27424125)
- [daidzein co-treated with daidzin co-treated with genistin co-treated with Genistein co-treated with the compound co-treated with glycitein] affects the expression of ISG20L2 mRNA (PMID 27424125)
- [daidzein co-treated with daidzin co-treated with genistin co-treated with Genistein co-treated with the compound co-treated with glycitein] results in increased expression of KDM5A mRNA (PMID 27424125)
- [daidzein co-treated with daidzin co-treated with genistin co-treated with Genistein co-treated with the compound co-treated with glycitein] affects the expression of KITLG mRNA (PMID 27424125)
- [daidzein co-treated with daidzin co-treated with genistin co-treated with Genistein co-treated with the compound co-treated with glycitein] affects the expression of KNSTRN mRNA (PMID 27424125)
- [daidzein co-treated with daidzin co-treated with genistin co-treated with Genistein co-treated with the compound co-treated with glycitein] affects the expression of LDLRAP1 mRNA (PMID 27424125)
- [daidzein co-treated with daidzin co-treated with genistin co-treated with Genistein co-treated with the compound co-treated with glycitein] affects the expression of LMOD1 mRNA (PMID 27424125)
- [daidzein co-treated with daidzin co-treated with genistin co-treated with Genistein co-treated with the compound co-treated with glycitein] results in decreased expression of LRG1 mRNA (PMID 27424125)
- [daidzein co-treated with daidzin co-treated with genistin co-treated with Genistein co-treated with the compound co-treated with glycitein] affects the expression of LSR mRNA (PMID 27424125)
- [daidzein co-treated with daidzin co-treated with genistin co-treated with Genistein co-treated with the compound co-treated with glycitein] affects the expression of MRPL33 mRNA (PMID 27424125)
- [daidzein co-treated with daidzin co-treated with genistin co-treated with Genistein co-treated with the compound co-treated with glycitein] results in decreased expression of MTMR11 mRNA (PMID 27424125)
- [daidzein co-treated with daidzin co-treated with genistin co-treated with Genistein co-treated with the compound co-treated with glycitein] results in increased expression of MYOF mRNA (PMID 27424125)
- [daidzein co-treated with daidzin co-treated with genistin co-treated with Genistein co-treated with the compound co-treated with glycitein] results in decreased expression of NR4A1 mRNA (PMID 27424125)
- [daidzein co-treated with daidzin co-treated with genistin co-treated with Genistein co-treated with the compound co-treated with glycitein] results in decreased expression of PRKACA mRNA (PMID 27424125)
- [daidzein co-treated with daidzin co-treated with genistin co-treated with Genistein co-treated with the compound co-treated with glycitein] results in increased expression of PRPF40A mRNA (PMID 27424125)
- [daidzein co-treated with daidzin co-treated with genistin co-treated with Genistein co-treated with the compound co-treated with glycitein] results in increased expression of PSPC1 mRNA (PMID 27424125)
- [daidzein co-treated with daidzin co-treated with genistin co-treated with Genistein co-treated with the compound co-treated with glycitein] affects the expression of PTH1R mRNA (PMID 27424125)
- [daidzein co-treated with daidzin co-treated with genistin co-treated with Genistein co-treated with the compound co-treated with glycitein] affects the expression of RASSF5 mRNA (PMID 27424125)
- [daidzein co-treated with daidzin co-treated with genistin co-treated with Genistein co-treated with the compound co-treated with glycitein] results in increased expression of RGS22 mRNA (PMID 27424125)
- [daidzein co-treated with daidzin co-treated with genistin co-treated with Genistein co-treated with the compound co-treated with glycitein] results in decreased expression of S1PR3 mRNA (PMID 27424125)
- [daidzein co-treated with daidzin co-treated with genistin co-treated with Genistein co-treated with the compound co-treated with glycitein] affects the expression of SELPLG mRNA (PMID 27424125)
- [daidzein co-treated with daidzin co-treated with genistin co-treated with Genistein co-treated with the compound co-treated with glycitein] results in decreased expression of SIGLEC10 mRNA (PMID 27424125)
- [daidzein co-treated with daidzin co-treated with genistin co-treated with Genistein co-treated with the compound co-treated with glycitein] affects the expression of SLC16A1 mRNA (PMID 27424125)
- [daidzein co-treated with daidzin co-treated with genistin co-treated with Genistein co-treated with the compound co-treated with glycitein] results in decreased expression of SNX30 mRNA (PMID 27424125)
- [daidzein co-treated with daidzin co-treated with genistin co-treated with Genistein co-treated with the compound co-treated with glycitein] affects the expression of SSC5D mRNA (PMID 27424125)
- [daidzein co-treated with daidzin co-treated with genistin co-treated with Genistein co-treated with the compound co-treated with glycitein] results in decreased expression of STYXL1 mRNA (PMID 27424125)
- [daidzein co-treated with daidzin co-treated with genistin co-treated with Genistein co-treated with the compound co-treated with glycitein] results in increased expression of SUMO1 mRNA (PMID 27424125)
- [daidzein co-treated with daidzin co-treated with genistin co-treated with Genistein co-treated with the compound co-treated with glycitein] results in increased expression of TC2N mRNA (PMID 27424125)
- [daidzein co-treated with daidzin co-treated with genistin co-treated with Genistein co-treated with the compound co-treated with glycitein] results in decreased expression of TP53I11 mRNA (PMID 27424125)
- [daidzein co-treated with daidzin co-treated with genistin co-treated with Genistein co-treated with the compound co-treated with glycitein] results in increased expression of VCPIP1 mRNA (PMID 27424125)

Compound: glycitin (MeSH C433283)
